Organism: Mycobacterium tuberculosis (strain CDC 1551 / Oshkosh)

Sub-pathway: L-threonine from L-aspartate
Step 1 of 5: Aspartokinase, gene ask (MT3812), UniProt P9WPX2, EC 2.7.2.4
  L-aspartate + ATP = 4-phospho-L-aspartate + ADP [RHEA:23776]
  Function: Catalyzes the phosphorylation of the beta-carboxyl group of aspartic acid with ATP to yield 4-phospho-L-aspartate, which is involved in the branched biosynthetic pathway leading to the biosynthesis of amino acids lysine, threonine, isoleucine and methionine.
Step 2 of 5: Aspartate-semialdehyde dehydrogenase, gene asd (MT3811), UniProt P9WNX4, EC 1.2.1.11
  L-aspartate 4-semialdehyde + phosphate + NADP(+) = 4-phospho-L-aspartate + NADPH + H(+) [RHEA:24284]
  Function: Catalyzes the NADPH-dependent formation of L-aspartate-semialdehyde (L-ASA) by the reductive dephosphorylation of L-aspartyl-4-phosphate.
Step 3 of 5: Homoserine dehydrogenase, gene hom (MT1333), UniProt P9WPX0, EC 1.1.1.3
  L-aspartate 4-semialdehyde + NADPH + H(+) => L-homoserine + NADP(+) [RHEA:15761]
  L-aspartate 4-semialdehyde + NADH + H(+) => L-homoserine + NAD(+) [RHEA:15757]
  Cofactors: a metal cation
  Evidence for the pathway: by similarity
Step 4 of 5: Homoserine kinase, gene thrB (MT1335), UniProt P9WKE6, EC 2.7.1.39
  L-homoserine + ATP = O-phospho-L-homoserine + ADP + H(+) [RHEA:13985]
  Location: Cytoplasm
  Function: Catalyzes the ATP-dependent phosphorylation of L-homoserine to L-homoserine phosphate.
  Evidence for the pathway: by sequence model
Step 5 of 5: Threonine synthase, gene thrC (MT1334), UniProt P9WG58, EC 4.2.3.1
  O-phospho-L-homoserine + H2O = L-threonine + phosphate [RHEA:10840]
  Cofactors: pyridoxal 5'-phosphate
  Function: Catalyzes the gamma-elimination of phosphate from L-phosphohomoserine and the beta-addition of water to produce L-threonine.

Pathway: L-threonine biosynthesis (amino-acid biosynthesis) in Mycobacterium tuberculosis (strain CDC 1551 / Oshkosh).
